MNXR170460: reaction in the MetaNetX namespace

Reaction: N-hexadecanoyl-1,2-di-(9Z-octadecenoyl)-sn-glycero-3-phosphoethanolamine (MNXM145608) + H(+) (MNXM1) + 2-octadecanoyl-sn-glycero-3-phosphocholine (MNXM734087) = 1-hexadecanoyl-2-octadecanoyl-sn-glycero-3-phosphocholine (MNXM69304) + 1,2-di-(9Z-octadecenoyl)-sn-glycero-3-phosphoethanolamine (MNXM737425)
Mass and charge balanced.
Compounds:
- N-hexadecanoyl-1,2-di-(9Z-octadecenoyl)-sn-glycero-3-phosphoethanolamine (MNXM145608; chebi:78097), C57H107NO9P, charge -1, SMILES CCCCCCCC/C=C\CCCCCCCC(=O)OC[C@H](COP(=O)([O-])OCCNC(=O)CCCCCCCCCCCCCCC)OC(=O)CCCCCCC/C=C\CCCCCCCC
- H(+) (MNXM1; mnx:PROTON), H, charge 1, SMILES [H+]
- 2-octadecanoyl-sn-glycero-3-phosphocholine (MNXM734087; chebi:76076), C26H54NO7P, charge 0, SMILES CCCCCCCCCCCCCCCCCC(=O)O[C@H](CO)COP(=O)([O-])OCC[N+](C)(C)C
- 1-hexadecanoyl-2-octadecanoyl-sn-glycero-3-phosphocholine (MNXM69304; chebi:73000), C42H84NO8P, charge 0, SMILES CCCCCCCCCCCCCCCCCC(=O)O[C@H](COC(=O)CCCCCCCCCCCCCCC)COP(=O)([O-])OCC[N+](C)(C)C
- 1,2-di-(9Z-octadecenoyl)-sn-glycero-3-phosphoethanolamine (MNXM737425; chebi:74986), C41H78NO8P, charge 0, SMILES CCCCCCCC/C=C\CCCCCCCC(=O)OC[C@H](COP(=O)([O-])OCC[NH3+])OC(=O)CCCCCCC/C=C\CCCCCCCC

The same reaction in each source database:
- Rhea 55252: 1-hexadecanoyl-2-octadecanoyl-sn-glycero-3-phosphocholine + 1,2-di-(9Z-octadecenoyl)-sn-glycero-3-phosphoethanolamine = 2-octadecanoyl-sn-glycero-3-phosphocholine + N-hexadecanoyl-1,2-di-(9Z-octadecenoyl)-sn-glycero-3-phosphoethanolamine + H(+)
